# dTDP-D-olivose
KEGG compound C11923
Also called: dTDP-2,6-dideoxy-D-glucose; dTDP-alpha-D-olivose

## Properties
Formula: C16H26N2O14P2
Exact mass: 532.0859
Mol weight: 532.33

## Reactions
dTDP-4-oxo-2,6-dideoxy-D-glucose <=> dTDP-D-olivose (R06446)
100-1 + dTDP-D-olivose <=> Urdamycin B + dTDP (R06660, EC 2.4.1.-)
104-2 + dTDP-beta-L-rhodinose + dTDP-D-olivose <=> 124-1 + 2 dTDP (R06662)
Urdamycinone F + 2 dTDP-beta-L-rhodinose + dTDP-D-olivose <=> Urdamycin F + 3 dTDP (R06664)
Urdamycin G + dTDP-D-olivose <=> Urdamycin A + dTDP (R06668, EC 2.4.1.-)
Premithramycinone + dTDP-D-olivose <=> Premithramycin A1 + dTDP (R06716, EC 2.4.1.-)
UWM6 + dTDP-D-olivose <=> C1'-C9-Glycosylated UWM6 + dTDP (R09345, EC 2.4.1.-)
Premithramycin A3 + dTDP-D-olivose <=> 3A-Deolivosylpremithramycin B + dTDP (R09351, EC 2.4.1.-)
3A-Deolivosylpremithramycin B + dTDP-D-olivose <=> Premithramycin B + dTDP (R09352, EC 2.4.1.-)

## Cross-references
PubChem: 14084
ChEBI: 29729
J-GLOBAL: J1.620.254A
